Reaction: H2O + Benzyloxycarbonyl-Phe-Gly-Gly-Leu-Ala <-> Leu-Ala + Benzyloxycarbonyl-Phe-Gly-Gly (SABIO-RK)
MetaNetX Reaction: MNXR132415

Bacillus thermoproteolyticus: thermolysin (EC 3.4.24.27), npr (P00800). Source: Thermolysin: kinetic study with oligopeptides (PMID 4993757).
  Benzyloxycarbonyl-Phe-Gly-Gly-Leu-Ala + H2O => Benzyloxycarbonyl-Phe-Gly-Gly + Leu-Ala; rate law Michaelis-Menten; pH 7, 40 °C; concentration(unknown compound) 0.0004 mg/ml, concentration(Benzyloxycarbonyl-Phe-Gly-Gly-Leu-Ala) 0 to 0.025 M, kcat 21.9 s^-1, Km(Benzyloxycarbonyl-Phe-Gly-Gly-Leu-Ala) 0.003 M, kcat/Km(Benzyloxycarbonyl-Phe-Gly-Gly-Leu-Ala) 7300 M^-1 s^-1